Caption: We hypothesize that NF1 inactivation participates in gliomagenesis via three distinct mechanisms. (Left) Because NF1 patients are born with an NF1 mutation, the majority of tumors that arise are likely to be driven by a second hit mutation in the remaining NF1 allele. This event would be predicted to result in an initial burst of proliferation and ultimately the development of pilocytic astrocytomas. If the p53 pathway is intact (expected in the majority of cases) tumors undergo senescence and are unable to progress. (Middle) However, neurofibromin can also be excessively destabilized by PKC and the proteasome. Heterozygous mutations in NF1 may further decrease protein levels in some tumors. Importantly, neurofibromin instability promotes tumorigenesis but is not sufficient to trigger a senescence response. Data generated from GBM cell lines and primary cultures further suggest that tumors with an intact NF1 gene, but destabilized protein, may be sensitive to PKC inhibitors. (Right) Heterozygous deletions or mutations in NF1 also occur. We hypothesize that mutations in the p53 pathway would be permissive for a second hit mutation in NF1. Such tumors would effectively evade the senescence response. Our pre-clinical studies further suggest that NF1-deficient GBMs may be sensitive to mTOR inhibitors.
Paper: Proteasomal and genetic inactivation of the NF1 tumor suppressor in gliomagenesis. Lauren T. McGillicuddy, et al. Cancer Cell. 2009 Jul 7;16(1):44-54. PMC2897249, F6
Pathway figure: Proteasomal and genetic inactivation of the NF1 tumor suppressor in gliomagenesis
